Pathway figure: MAPK signaling pathway (orange nodes are associated with upregulated or only whole dataset genes and green nodes have no significance)
Paper: Gene expression profiling of NB4 cells following knockdown of nucleostemin using DNA microarrays. XIAOLI SUN, et al. Mol Med Rep. 2016 Jul;14(1):175-183. PMC4918620, F4
Text mining of the figure suggests these Homo sapiens genes: DAO, STMN1, NGF, TRA, MPI, SRF, FLNA, ATF2, TRAF2, FAS, MAX, MEF2C, CD14, 100187907
Text mining of the figure suggests these Mus musculus genes: Dao, Stmn1, Ngf, Mpi, Srf, Flna, Atf2, Traf2, Fasl, Fas, Max, Mef2c, Cd14, wal

Caption: MAPK signaling pathway (orange nodes are associated with upregulated or only whole dataset genes and green nodes have no significance). The diagram was produced using software developed by the Kanehisa Laboratory.
